Rbp95p binds RNAs during early pre-60S particle maturation
Organism: Saccharomyces cerevisiae S288C
Type: Gene Ontology causal activity model
Gene products: RBP95

Activities:
1. RNA binding, enabled by RBP95 [PMID 36018804]
   occurs in: nucleolus [PMID 36018804]
   part of: maturation of LSU-rRNA (part of ribosomal large subunit biogenesis) [PMID 36018804]